Peroxisome in Ogataea polymorpha
Subsystem of hanpo-GEM, a genome-scale metabolic model of Ogataea polymorpha. It holds 66 reactions and 15 genes.

1. acetyl-CoA C-acyltransferase (palmitoyl-CoA) (r_0100), EC 2.3.1.16
   3-oxooctadecanoyl-CoA + CoA -> acetyl-CoA + palmitoyl-CoA  (peroxisome)
   Genes: Hanpo2_16634 or Hanpo2_93183

2. carnitine O-acetyltransferase (r_0253), EC 2.3.1.7
   (R)-carnitine + acetyl-CoA -> CoA + O-acetylcarnitine  (peroxisome)
   Genes: Hanpo2_48589

3. acyl-CoA oxidase (hexadecanoyl-CoA) (r_0123), EC 1.3.3.6
   oxygen + palmitoyl-CoA -> hexadec-2-enoyl-CoA + hydrogen peroxide  (peroxisome)
   Genes: Hanpo2_15513

4. acetyl-CoA C-acyltransferase (tetracosanoyl-CoA) (r_0101), EC 2.3.1.16
   3-oxohexacosanoyl-CoA + CoA -> acetyl-CoA + tetracosanoyl-CoA  (peroxisome)
   Genes: Hanpo2_16634 or Hanpo2_93183

5. acyl-CoA oxidase (tetracosanoyl-CoA) (r_2241), EC 1.3.3.6
   oxygen + tetracosanoyl-CoA -> hydrogen peroxide + trans-tetracos-2-enoyl-CoA  (peroxisome)
   Genes: Hanpo2_15513
   Evidence: PMID 12697341

6. acetyl-CoA C-acyltransferase (myristoyl-CoA) (r_0102), EC 2.3.1.16
   3-oxopalmitoyl-CoA + CoA -> acetyl-CoA + myristoyl-CoA  (peroxisome)
   Genes: Hanpo2_16634 or Hanpo2_93183

7. acyl-CoA oxidase (tetradecanoyl-CoA) (r_0125), EC 1.3.3.6
   myristoyl-CoA + oxygen -> hydrogen peroxide + trans-tetradec-2-enoyl-CoA  (peroxisome)
   Genes: Hanpo2_15513

8. acetyl-CoA C-acyltransferase (lauroyl-CoA) (r_0105), EC 2.3.1.16
   3-oxotetradecanoyl-CoA + CoA -> acetyl-CoA + lauroyl-CoA  (peroxisome)
   Genes: Hanpo2_16634 or Hanpo2_93183

9. acyl-CoA oxidase (dodecanoyl-CoA) (r_0121), EC 1.3.3.6
   lauroyl-CoA + oxygen -> hydrogen peroxide + trans-dodec-2-enoyl-CoA  (peroxisome)
   Genes: Hanpo2_15513

10. acetyl-CoA C-acyltransferase (octanoyl-CoA) (r_0106), EC 2.3.1.16
   3-oxodecanoyl-CoA + CoA -> acetyl-CoA + octanoyl-CoA  (peroxisome)
   Genes: Hanpo2_16634 or Hanpo2_93183

11. acyl-CoA oxidase (octanoyl-CoA) (r_2238), EC 1.3.3.6
   octanoyl-CoA + oxygen -> hydrogen peroxide + trans-oct-2-enoyl-CoA  (peroxisome)
   Genes: Hanpo2_15513
   Evidence: PMID 12697341

12. acetyl-CoA C-acyltransferase (decanoyl-CoA) (r_0107), EC 2.3.1.16
   3-oxolauroyl-CoA + CoA -> acetyl-CoA + decanoyl-CoA  (peroxisome)
   Genes: Hanpo2_16634 or Hanpo2_93183

13. acyl-CoA oxidase (decanoyl-CoA) (r_0120), EC 1.3.3.6
   decanoyl-CoA + oxygen -> hydrogen peroxide + trans-dec-2-enoyl-CoA  (peroxisome)
   Genes: Hanpo2_15513

14. alanine glyoxylate aminotransferase (r_0156), EC 2.6.1.44
   glyoxylate + L-alanine -> L-glycine + pyruvate  (cytoplasm)
   Genes: Hanpo2_99179

15. carnitine O-acetyltransferase (r_0252), EC 2.3.1.7
   (R)-carnitine + acetyl-CoA -> CoA + O-acetylcarnitine  (cytoplasm)
   Genes: Hanpo2_75355
   Evidence: PMID 11329169

16. carnitine O-acetyltransferase (r_0254), EC 2.3.1.7
   CoA + O-acetylcarnitine -> (R)-carnitine + acetyl-CoA  (mitochondrion)
   Genes: Hanpo2_48589

17. catalase (r_0255), EC 1.11.1.6
   2 hydrogen peroxide -> 2 H2O + oxygen  (cytoplasm)
   Genes: Hanpo2_95533
   Evidence: PMID 3536508

18. catalase (r_0256), EC 1.11.1.6
   2 hydrogen peroxide -> 2 H2O + oxygen  (peroxisome)
   Genes: Hanpo2_95533
   Evidence: PMID 9931255

19. isocitrate dehydrogenase (NADP) (r_0659), EC 1.1.1.42
   isocitrate + NADP(+) <-> 2-oxoglutarate + CO2 + NADPH  (cytoplasm)
   Genes: Hanpo2_16487 or Hanpo2_75230
   Evidence: PMID 9175438

20. mevalonate kinase (ctp) (r_0736), EC 2.7.1.36
   (R)-mevalonate + CTP -> (R)-5-phosphomevalonic acid + CDP + H+  (cytoplasm)
   Genes: ERG12 [YMR208W]

21. mevalonate kinase (gtp) (r_0737), EC 2.7.1.36
   (R)-mevalonate + GTP -> (R)-5-phosphomevalonic acid + GDP + H+  (cytoplasm)
   Genes: ERG12 [YMR208W]

22. NAD diphosphatase (r_0764), EC 3.6.1.22
   H2O + NAD -> AMP + 2 H+ + NMN  (peroxisome)
   Genes: Hanpo2_92590

23. isocitrate dehydrogenase (r_2131), EC 1.1.1.42
   isocitrate + NADP(+) -> 2-oxoglutarate + CO2 + NADPH  (mitochondrion)
   Genes: Hanpo2_16487 or Hanpo2_75230
   Evidence: PMID 1989987, 8099357

24. fatty acyl-CoA transport via ABC system (C12:0) (r_2219)
   ATP [cytoplasm] + H2O [cytoplasm] + lauroyl-CoA [cytoplasm] -> ADP [cytoplasm] + H+ [cytoplasm] + lauroyl-CoA [peroxisome] + phosphate [cytoplasm]
   Genes: Hanpo2_15568 and Hanpo2_94548
   Evidence: PMID 17010456

25. fatty acyl-CoA transport via ABC system (C14:0) (r_2220)
   ATP [cytoplasm] + H2O [cytoplasm] + myristoyl-CoA [cytoplasm] -> ADP [cytoplasm] + H+ [cytoplasm] + myristoyl-CoA [peroxisome] + phosphate [cytoplasm]
   Genes: Hanpo2_15568 and Hanpo2_94548
   Evidence: PMID 17010456

26. fatty acyl-CoA transport via ABC system (C16:0) (r_2221)
   ATP [cytoplasm] + H2O [cytoplasm] + palmitoyl-CoA [cytoplasm] -> ADP [cytoplasm] + H+ [cytoplasm] + palmitoyl-CoA [peroxisome] + phosphate [cytoplasm]
   Genes: Hanpo2_15568 and Hanpo2_94548
   Evidence: PMID 17010456

27. fatty acyl-CoA transport via ABC system (C16:1) (r_2222)
   ATP [cytoplasm] + H2O [cytoplasm] + palmitoleoyl-CoA(4-) [cytoplasm] -> ADP [cytoplasm] + H+ [cytoplasm] + phosphate [cytoplasm] + palmitoleoyl-CoA(4-) [peroxisome]
   Genes: Hanpo2_15568 and Hanpo2_94548
   Evidence: PMID 17010456

28. acyl-CoA oxidase (palmitoleoyl-CoA) (r_2242), EC 1.3.3.6
   oxygen + palmitoleoyl-CoA(4-) -> hydrogen peroxide + trans-2,cis-9-hexadecadienoyl-CoA  (peroxisome)
   Genes: Hanpo2_15513
   Evidence: PMID 12697341

29. fatty acyl-CoA transport via ABC system (C18:0) (r_2223)
   ATP [cytoplasm] + H2O [cytoplasm] + stearoyl-CoA [cytoplasm] -> ADP [cytoplasm] + H+ [cytoplasm] + phosphate [cytoplasm] + stearoyl-CoA [peroxisome]
   Genes: Hanpo2_15568 and Hanpo2_94548
   Evidence: PMID 17010456

30. acyl-CoA oxidase (octadecanoyl-CoA) (r_0124), EC 1.3.3.6
   oxygen + stearoyl-CoA -> hydrogen peroxide + trans-octadec-2-enoyl-CoA  (peroxisome)
   Genes: Hanpo2_15513

31. fatty acyl-CoA transport via ABC system (C18:1) (r_2224)
   ATP [cytoplasm] + H2O [cytoplasm] + oleoyl-CoA [cytoplasm] -> ADP [cytoplasm] + H+ [cytoplasm] + oleoyl-CoA [peroxisome] + phosphate [cytoplasm]
   Genes: Hanpo2_15568 and Hanpo2_94548
   Evidence: PMID 17010456

32. acyl-CoA oxidase (oleoyl-CoA) (r_2245), EC 1.3.3.6
   oleoyl-CoA + oxygen -> hydrogen peroxide + trans-2,cis-9-octadecadienoyl-CoA  (peroxisome)
   Genes: Hanpo2_15513
   Evidence: PMID 12697341

33. fatty acyl-CoA transport via ABC system (C20:0) (r_2225)
   ATP [cytoplasm] + H2O [cytoplasm] + icosanoyl-CoA [cytoplasm] -> ADP [cytoplasm] + H+ [cytoplasm] + phosphate [cytoplasm] + icosanoyl-CoA [peroxisome]
   Genes: Hanpo2_15568 and Hanpo2_94548
   Evidence: PMID 17010456

34. acyl-CoA oxidase (icosanoyl-CoA) (r_2239), EC 1.3.3.6
   oxygen + icosanoyl-CoA -> hydrogen peroxide + trans-icos-2-enoyl-CoA  (peroxisome)
   Genes: Hanpo2_15513
   Evidence: PMID 12697341

35. fatty acyl-CoA transport via ABC system (C22:0) (r_2226)
   ATP [cytoplasm] + H2O [cytoplasm] + docosanoyl-CoA [cytoplasm] -> ADP [cytoplasm] + H+ [cytoplasm] + phosphate [cytoplasm] + docosanoyl-CoA [peroxisome]
   Genes: Hanpo2_15568 and Hanpo2_94548
   Evidence: PMID 17010456

36. acyl-CoA oxidase (docosanoyl-CoA) (r_2240), EC 1.3.3.6
   oxygen + docosanoyl-CoA -> hydrogen peroxide + trans-docos-2-enoyl-CoA  (peroxisome)
   Genes: Hanpo2_15513
   Evidence: PMID 12697341

37. fatty acyl-CoA transport via ABC system (C24:0) (r_2227)
   ATP [cytoplasm] + H2O [cytoplasm] + tetracosanoyl-CoA [cytoplasm] -> ADP [cytoplasm] + H+ [cytoplasm] + phosphate [cytoplasm] + tetracosanoyl-CoA [peroxisome]
   Genes: Hanpo2_15568 and Hanpo2_94548
   Evidence: PMID 17010456

38. fatty acyl-CoA transport via ABC system (C26:0) (r_2228)
   ATP [cytoplasm] + H2O [cytoplasm] + hexacosanoyl-CoA [cytoplasm] -> ADP [cytoplasm] + H+ [cytoplasm] + hexacosanoyl-CoA [peroxisome] + phosphate [cytoplasm]
   Genes: Hanpo2_15568 and Hanpo2_94548
   Evidence: PMID 17010456

39. acyl-CoA oxidase (hexacosanoyl-CoA) (r_0122), EC 1.3.3.6
   hexacosanoyl-CoA + oxygen -> hydrogen peroxide + trans-hexacos-2-enoyl-CoA  (peroxisome)
   Genes: Hanpo2_15513

40. acetyl-CoA C-acyltransferase (acetyl-CoA) (r_2283), EC 2.3.1.16
   CoA + acetoacetyl-CoA -> 2 acetyl-CoA  (peroxisome)
   Genes: Hanpo2_16634 or Hanpo2_93183
   Evidence: PMID 12697341

41. acetyl-CoA C-acyltransferase (butanoyl-CoA) (r_2284), EC 2.3.1.16
   CoA + 3-oxohexanoyl-CoA -> acetyl-CoA + butanoyl-CoA  (peroxisome)
   Genes: Hanpo2_16634 or Hanpo2_93183
   Evidence: PMID 12697341

42. acyl-CoA oxidase (butanoyl-CoA) (r_2236), EC 1.3.3.6
   oxygen + butanoyl-CoA -> hydrogen peroxide + but-2-enoyl-CoA  (peroxisome)
   Genes: Hanpo2_15513
   Evidence: PMID 12697341

43. acetyl-CoA C-acyltransferase (hexanoyl-CoA) (r_2285), EC 2.3.1.16
   CoA + 3-oxooctanoyl-CoA -> acetyl-CoA + hexanoyl-CoA  (peroxisome)
   Genes: Hanpo2_16634 or Hanpo2_93183
   Evidence: PMID 12697341

44. acyl-CoA oxidase (hexanoyl-CoA) (r_2237), EC 1.3.3.6
   oxygen + hexanoyl-CoA -> hydrogen peroxide + trans-hex-2-enoyl-CoA  (peroxisome)
   Genes: Hanpo2_15513
   Evidence: PMID 12697341

45. acetyl-CoA C-acyltransferase (stearoyl-CoA) (r_2286), EC 2.3.1.16
   CoA + 3-oxoicosanoyl-CoA -> acetyl-CoA + stearoyl-CoA  (peroxisome)
   Genes: Hanpo2_16634 or Hanpo2_93183
   Evidence: PMID 12697341

46. acetyl-CoA C-acyltransferase (icosanoyl-CoA) (r_2287), EC 2.3.1.16
   CoA + 3-oxodocosanoyl-CoA -> acetyl-CoA + icosanoyl-CoA  (peroxisome)
   Genes: Hanpo2_16634 or Hanpo2_93183
   Evidence: PMID 12697341

47. acetyl-CoA C-acyltransferase (docosanoyl-CoA) (r_2288), EC 2.3.1.16
   CoA + 3-oxotetracosanoyl-CoA -> acetyl-CoA + docosanoyl-CoA  (peroxisome)
   Genes: Hanpo2_16634 or Hanpo2_93183
   Evidence: PMID 12697341

48. acetyl-CoA C-acyltransferase (cis-tetradec-7-enoyl-CoA) (r_2289), EC 2.3.1.16
   CoA + 3-oxo-cis-hexadec-9-enoyl-CoA -> acetyl-CoA + cis-tetradec-7-enoyl-CoA  (peroxisome)
   Genes: Hanpo2_16634 or Hanpo2_93183
   Evidence: PMID 12697341

49. acyl-CoA oxidase (cis-tetradec-7-enoyl-CoA) (r_2243), EC 1.3.3.6
   oxygen + cis-tetradec-7-enoyl-CoA -> hydrogen peroxide + trans-2,cis-7-tetradecadienoyl-CoA  (peroxisome)
   Genes: Hanpo2_15513
   Evidence: PMID 12697341

50. acetyl-CoA C-acyltransferase (cis-dodec-5-enoyl-CoA) (r_2290), EC 2.3.1.16
   CoA + 3-oxo-cis-tetradec-7-enoyl-CoA -> acetyl-CoA + cis-dodec-5-enoyl-CoA  (peroxisome)
   Genes: Hanpo2_16634 or Hanpo2_93183
   Evidence: PMID 12697341

51. acyl-CoA oxidase (cis-dodec-5-enoyl-CoA) (r_2244), EC 1.3.3.6
   oxygen + cis-dodec-5-enoyl-CoA -> hydrogen peroxide + trans-2,cis-5-dodecadienoyl-CoA  (peroxisome)
   Genes: Hanpo2_15513
   Evidence: PMID 12697341

52. delta3,delta2-enoyl-CoA isomerase (trans-2,cis-5-dodecadienoyl-CoA) (r_2296), EC 5.3.3.8
   trans-2,cis-5-dodecadienoyl-CoA -> trans-3,cis-5-dodecadienoyl-CoA  (peroxisome)
   Genes: Hanpo2_94867
   Evidence: PMID 12697341

53. acetyl-CoA C-acyltransferase (cis-dec-3-enoyl-CoA) (r_2291), EC 2.3.1.16
   CoA + 3-oxo-cis-dodec-5-enoyl-CoA -> acetyl-CoA + cis-dec-3-enoyl-CoA  (peroxisome)
   Genes: Hanpo2_16634 or Hanpo2_93183
   Evidence: PMID 12697341

54. delta3,delta2-enoyl-CoA isomerase (cis-dec-3-enoyl-CoA) (r_2295), EC 5.3.3.8
   cis-dec-3-enoyl-CoA -> trans-dec-2-enoyl-CoA  (peroxisome)
   Genes: Hanpo2_94867
   Evidence: PMID 12697341

55. acetyl-CoA C-acyltransferase (cis-hexadec-7-enoyl-CoA) (r_2292), EC 2.3.1.16
   CoA + 3-oxo-cis-octadec-9-enoyl-CoA -> acetyl-CoA + cis-hexadec-7-enoyl-CoA  (peroxisome)
   Genes: Hanpo2_16634 or Hanpo2_93183
   Evidence: PMID 12697341

56. acyl-CoA oxidase (cis-hexadec-7-enoyl-CoA) (r_2246), EC 1.3.3.6
   oxygen + cis-hexadec-7-enoyl-CoA -> hydrogen peroxide + trans-2,cis-7-hexadecadienoyl-CoA  (peroxisome)
   Genes: Hanpo2_15513
   Evidence: PMID 12697341

57. acetyl-CoA C-acyltransferase (cis-tetradec-5-enoyl-CoA) (r_2293), EC 2.3.1.16
   CoA + 3-oxo-cis-hexadec-7-enoyl-CoA -> acetyl-CoA + cis-tetradec-5-enoyl-CoA  (peroxisome)
   Genes: Hanpo2_16634 or Hanpo2_93183
   Evidence: PMID 12697341

58. acyl-CoA oxidase (cis-tetradec-5-enoyl-CoA) (r_2247), EC 1.3.3.6
   oxygen + cis-tetradec-5-enoyl-CoA -> hydrogen peroxide + trans-2,cis-5-tetradecadienoyl-CoA  (peroxisome)
   Genes: Hanpo2_15513
   Evidence: PMID 12697341

59. delta3,delta2-enoyl-CoA isomerase (trans-2,cis-5-tetradecadienoyl-CoA) (r_2299), EC 5.3.3.8
   trans-2,cis-5-tetradecadienoyl-CoA -> trans-3,cis-5-tetradecadienoyl-CoA  (peroxisome)
   Genes: Hanpo2_94867
   Evidence: PMID 12697341

60. acetyl-CoA C-acyltransferase (cis-dodec-3-enoyl-CoA) (r_2294), EC 2.3.1.16
   CoA + 3-oxo-cis-tetradec-5-enoyl-CoA -> acetyl-CoA + cis-dodec-3-enoyl-CoA  (peroxisome)
   Genes: Hanpo2_16634 or Hanpo2_93183
   Evidence: PMID 12697341

61. delta3,delta2-enoyl-CoA isomerase (cis-dodec-3-enoyl-CoA) (r_2298), EC 5.3.3.8
   cis-dodec-3-enoyl-CoA -> trans-dodec-2-enoyl-CoA  (peroxisome)
   Genes: Hanpo2_94867
   Evidence: PMID 12697341

62. 2,4-dienoyl-CoA reductase (trans-2,trans-4-dodecadienoyl-CoA) (r_2303), EC 1.3.1.34
   H+ + NADPH + trans-2,trans-4-dodecadienoyl-CoA -> NADP(+) + trans-dodec-3-enoyl-CoA  (peroxisome)
   Genes: Hanpo2_15216
   Evidence: PMID 12697341

63. isocitrate dehydrogenase (NADP+), peroxisomal (r_0661), EC 1.1.1.42
   isocitrate + NADP(+) -> 2-oxoglutarate + CO2 + NADPH  (peroxisome)
   Genes: Hanpo2_16487 or Hanpo2_75230
   Evidence: PMID 9175438

64. delta3,delta2-enoyl-CoA isomerase (trans-dodec-3-enoyl-CoA) (r_2297), EC 5.3.3.8
   trans-dodec-3-enoyl-CoA -> trans-dodec-2-enoyl-CoA  (peroxisome)
   Genes: Hanpo2_94867
   Evidence: PMID 12697341

65. 2,4-dienoyl-CoA reductase (trans-2,trans-4-tetradecadienoyl-CoA) (r_2304), EC 1.3.1.34
   H+ + NADPH + trans-2,trans-4-tetradecadienoyl-CoA -> NADP(+) + trans-tetradec-3-enoyl-CoA  (peroxisome)
   Genes: Hanpo2_15216
   Evidence: PMID 12697341

66. delta3,delta2-enoyl-CoA isomerase (trans-tetradec-3-enoyl-CoA) (r_2300), EC 5.3.3.8
   trans-tetradec-3-enoyl-CoA -> trans-tetradec-2-enoyl-CoA  (peroxisome)
   Genes: Hanpo2_94867
   Evidence: PMID 12697341